Mir323 (MGI:MGI:3619334)
GO-CAM causal activity model. Organism: Mus musculus.

Annotated activities:
- Mir323 acts causally upstream of or within cellular response to leukemia inhibitory factor [PMID 20439489]
- Mir323 acts causally upstream of or within cellular response to lipopolysaccharide [PMID 21247879]